Citric Acid Cycle in Escherichia coli W
Subsystem of iECW_1372, a genome-scale metabolic model of Escherichia coli W. It holds 14 reactions and 21 genes.

- Fumarate + H2O <-> L-Malate in the cytosol. Fumarase (EC 4.2.1.2), encoded by fumA [ECW_m1777] or fumC [ECW_m1776].
- L-Malate + Nicotinamide adenine dinucleotide <-> H+ + Nicotinamide adenine dinucleotide - reduced + Oxaloacetate in the cytosol. Malate dehydrogenase (EC 1.1.1.37, 1.1.1.299), encoded by mdh [ECW_m3503].
- Acetyl-CoA + H2O + Oxaloacetate -> Citrate + Coenzyme A + H+ in the cytosol. Citrate synthase (EC 2.3.3.16, 2.3.3.1, 2.3.3.3), encoded by gltA [ECW_m0774].
- Citrate <-> Cis-Aconitate + H2O in the cytosol. Aconitase (half-reaction A, Citrate hydro-lyase) (EC 4.2.1.3), encoded by acnB [ECW_m0115] or acnA [ECW_m1370].
- Cis-Aconitate + H2O <-> Isocitrate in the cytosol. Aconitase (half-reaction B, Isocitrate hydro-lyase) (EC 4.2.1.3), encoded by acnB [ECW_m0115] or acnA [ECW_m1370].
- Isocitrate + Nicotinamide adenine dinucleotide phosphate <-> 2-Oxoglutarate + CO2 + Nicotinamide adenine dinucleotide phosphate - reduced in the cytosol. Isocitrate dehydrogenase (NADP) (EC 1.1.1.42), encoded by icd [ECW_m1244].
- 2-Oxoglutarate + Coenzyme A + Nicotinamide adenine dinucleotide -> CO2 + Nicotinamide adenine dinucleotide - reduced + Succinyl-CoA in the cytosol. 2-Oxogluterate dehydrogenase (EC 1.2.1.52, 2.3.1.61, 1.8.1.4, 1.2.4.2), encoded by lpd [ECW_m0113] and sucA [ECW_m0780] and sucB [ECW_m0781].
- ATP + Coenzyme A + Succinate <-> ADP + Phosphate + Succinyl-CoA in the cytosol. Succinyl-CoA synthetase (ADP-forming) (EC 6.2.1.5), encoded by sucC [ECW_m0782] and sucD [ECW_m0783].
- Citrate -> Acetate + Oxaloacetate in the cytosol. Citrate lyase (EC 4.1.3.6), encoded by (citF [ECW_m0670] and citE [ECW_m0671] and citD [ECW_m0672]) and citX [ECW_m0669].
- L-Malate + O2 <-> Hydrogen peroxide + Oxaloacetate in the cytosol. Malate oxidase (EC 1.1.5.4), no gene assigned.
- L-Malate + Ubiquinone-8 -> Oxaloacetate + Ubiquinol-8 in the cytosol. Malate dehydrogenase (ubiquinone 8 as acceptor), encoded by mqo [ECW_m2411].
- L-Malate + Menaquinone 8 -> Menaquinol 8 + Oxaloacetate in the cytosol. Malate dehydrogenase (menaquinone 8 as acceptor), encoded by mqo [ECW_m2411].
- Fumarate + Menaquinol 8 -> Menaquinone 8 + Succinate in the cytosol. Fumarate reductase, encoded by frdD [ECW_m4515] and frdC [ECW_m4516] and frdB [ECW_m4517] and frdA [ECW_m4518].
- 2-Demethylmenaquinol 8 + Fumarate -> 2-Demethylmenaquinone 8 + Succinate in the cytosol. Fumarate reductase (EC 1.3.99.1), encoded by frdD [ECW_m4515] and frdC [ECW_m4516] and frdB [ECW_m4517] and frdA [ECW_m4518].